Pathway figure: De Novo Production of Glycyrrhetic Acid 3-O-mono-Beta-D-glucuronide in Saccharomyces cerevisiae
Paper: De Novo Production of Glycyrrhetic Acid 3-O-mono-β-D-glucuronide in Saccharomyces cerevisiae . Ying Huang, et al. Front Bioeng Biotechnol. 2021;9:709120. PMC8650490, F1

Caption: The biosynthetic pathway of GAMG. (A) Chemical structure of GA, GAMG, and GL. (B) Metabolic pathway for GAMG synthesis in S. cerevisiae. GAMG was synthesized from GA and UDP-GlcA by UGTs. The whole GAMG biosynthetic pathway was divided into three functional modules: the GA Module (Module I), the UDP-GlcA Module (Module II), and the glycosylation Module (Module III). IPP: isopentenyl pyrophosphate; FPP: farnesyl diphosphate; GA: glycyrrhetinic acid. GAMG: glycyrrhetic acid 3-O-mono-β-d-glucuronide; GL: glycyrrhizin; UDP-Glc: uridine diphosphate-glucose; UDP-GlcA: uridine diphosphate glucuronic acid.
